Enzyme: Ptk2
Species: Mus musculus
Database: iPTMnet
Note: the organism is that of the substrates

Substrates (phosphorylation sites) (1):
- Ptk2 (PTK2 protein tyrosine kinase 2): Y397 (UniProt); PMID 10373530
